# S-Adenosyl-L-methionine alkyltransferase (cyclizing)
KEGG reaction R00180

Equation
S-Adenosyl-L-methionine <=> 5'-Methylthioadenosine + Homoserine lactone

Substrate-product pairs
S-Adenosyl-L-methionine / 5'-Methylthioadenosine (RC00021)
S-Adenosyl-L-methionine / Homoserine lactone (RC01127)

Cross-references
RHEA: 21935
